Compound: 3alpha,12alpha-Dihydroxy-5beta-chol-6-enoate
KEGG compound C11637

[Properties]
* Formula: C24H38O4
* Exact mass: 390.2770
* Mol weight: 390.56

[Reactions]
* Cholic acid <=> 3alpha,12alpha-Dihydroxy-5beta-chol-6-enoate + H2O (R02798)
* 3alpha,12alpha-Dihydroxy-5beta-chol-6-enoate + 2 H+ <=> Deoxycholic acid (R05836)

[Classification]
* Lipids > ST  Sterol lipids > ST04 Bile acids and derivatives > ST0401 C24 bile acids, alcohols, and derivatives

[Cross-references]
* PubChem: 13802
* ChEBI: 73926
* LIPIDMAPS: LMST04010220
* NIKKAJI: J2.775.690E
